Pathway figure: Asymmetric dimethylarginine (ADMA) elevation and arginase up‐regulation contribute to endothelial dysfunction related to insulin resistance in rats and morbidly obese humans
Paper: Asymmetric dimethylarginine (ADMA) elevation and arginase up‐regulation contribute to endothelial dysfunction related to insulin resistance in rats and morbidly obese humans. Mariam El Assar, et al. J Physiol. 2016 Jun 1;594(11):3045-3060. PMC4887698, F7

Caption: Development of the IR condition, either associated with obesity or not, results in the diminished expression of DDAH, the enzyme responsible for ADMA degradation, causing a significant intracellular elevation of ADMA and therefore interfering with the l‐arginine/NO signalling pathway. In addition, arginase is up‐regulated leading to an altered l‐arginine/NO pathway. These alterations result in defective NO‐mediate responses and subsequent endothelial dysfunction, which represents a first step toward cardiovascular disease.
